Saquinavir Drug Metabolism Action Pathway (PW145318)

Organism: Homo sapiens
Category: Drug Action

Compounds and other labels in the diagram
Saquinavir